T-box(Tyr) regulon
Lactobacillus acidophilus NCFM, RegPrecise 3

Biological process: Amino acid metabolism
Effector: Tyr-tRNA
Regulator family: RF00230
Regulog: T-box(Tyr) - Lactobacillaceae
Regulator type: RNA regulatory element
Size: 2 genes in 2 operons
Method: comparative genomics reconstruction; positions are relative to the first gene's start codon

Regulated operons:
Operon tyrT
  Element: CAACAATTAACGAAA... at -237 (score 68.5)
  tyrT (LBA0538): Predicted tyrosine transporter, NhaC family
Operon tyrS
  Element: TCATTATTAACACAA... at -222 (score 58.2)
  tyrS (LBA0192): Tyrosyl-tRNA synthetase (EC 6.1.1.1) ## cluster 1
